guaiacylglycerol-beta-guaiacyl ether degradation in Streptomyces coelicolor A3(2)
Subsystem of Sco-GEM, a genome-scale metabolic model of Streptomyces coelicolor A3(2). It holds 2 reactions and 1 gene.
The model file names no subsystems; reactions are grouped by the subsystem or pathway that their identifiers have in BiGG, VMH, KEGG or MetaCyc, so a group may be only a fragment of its pathway.

reaction | equation | compartment | EC | gene rule | PMID
(+)-(alphaS,betaS)-guaiacylglycerol-beta-guaiacyl ether dehydrogenase | (+)-(alphaS,betaS)-guaiacylglycerol-beta-guaiacylether + NAD+ → H+ + (+)-(betaS)-MPHPV + NADH | cytoplasm | - | G_SCO3954 | -
(-)-(alphaS,betaR)-guaiacylglycerol-beta-guaiacyl ether dehydrogenase | (-)-(alphaS,betaR)-guaiacylglycerol-beta-guaiacylether + NAD+ → H+ + (-)-(betaR)-MPHPV + NADH | cytoplasm | - | G_SCO3954 | -